Reaction catalysed:
- (2E)-geranyl diphosphate + H2O = (2E)-geranyl phosphate + phosphate + H(+)
Rhea reactions: (2E)-geranyl diphosphate + H2O = (2E)-geranyl phosphate + phosphate + H(+) (RHEA:47944); (2E,6E)-farnesyl diphosphate + H2O = (2E,6E)-farnesyl phosphate + phosphate + H(+) (RHEA:48128)
Cofactors recorded on its proteins: Mg(2+) (6), Mn(2+) (6)

Swiss-Prot proteins (12 in 6 organisms):
- Bos taurus (Bovine): PLPP6 (Q58DI5)
- Danio rerio (Zebrafish) (Brachydanio rerio): nudt18 (Q568Q0), plpp6 (Q5TZ07)
- Homo sapiens (Human): NUDT15 (Q9NV35), NUDT18 (Q6ZVK8), PLPP6 (Q8IY26)
- Mus musculus (Mouse): Nudt15 (Q8BG93), Nudt18 (Q3U2V3), Plpp6 (Q9D4F2)
- Rattus norvegicus (Rat): Nudt18 (Q641Y7), Plpp6 (Q66H88)
- Rosa hybrid cultivar: NUDIX1 (M4I1C6)

This is EC 3.6.1.68, geranyl diphosphate phosphohydrolase.
Class: Hydrolases (EC 3.-.-.-) > Acting on acid anhydrides (EC 3.6.-.-) > In phosphorus-containing anhydrides (EC 3.6.1.-)
Comments:
- The enzyme, characterized from roses, is involved in a cytosolic pathway for the biosynthesis of free monoterpene alcohols that contribute to fragrance.
- In vitro the enzyme also acts on (2E,6E)-farnesyl diphosphate.
- Formerly EC 3.1.3.98.
